SufR regulon
Corynebacterium efficiens YS-314, RegPrecise 3

Biological process: Iron-sulfur cluster biogenesis
Effector: Iron-sulfur cluster redox state
Regulator family: ArsR
Regulator locus tag: CE1687
Regulog: SufR - Corynebacteriaceae
Regulator type: Transcription factor
Regulation mode: repressor
Size: 7 genes in 1 operons
Method: comparative genomics reconstruction; positions are relative to the first gene's start codon

Regulated operons:
Operon sufR-sufB-sufD-sufC-sufS-sufU-sufT
  Site: TTAGGGAACACTTGTGTTGTCTAA at -72 (score 7.5)
  sufR (CE1687): Iron-sulfur cluster biogenesis transcriptional regulator SufR, ArsR family
  sufB (CE1686): Iron-sulfur cluster assembly protein SufB
  sufD (CE1685): Iron-sulfur cluster assembly protein SufD
  sufC (CE1684): Iron-sulfur cluster assembly ATPase protein SufC
  sufS (CE1683): Cysteine desulfurase (EC 2.8.1.7), SufS subfamily
  sufU (CE1682): Iron-sulfur cluster assembly scaffold protein
  sufT (CE1681): Predicted Fe-S cluster assembly protein
